Caption: Schematic representation of the role of RALF-FER in the ROS signaling pathway. RALF increases FER phosphorylation, which leads to activation of the ROS production pathway via the GEF1/4/10–ROP11/ARAC10 pathway
Paper: The RALF-FERONIA Signaling Axis: A Central Hub Integrating Plant Growth, Reproduction, and Stress Responses. Ekaterina V. Zakharova, et al. Int J Mol Sci. 2026 Jan;27(1). PMC12786044, F4
Pathway figure: Role of RALF-FER in the ROS signaling pathway
